Reaction: H2O + 3'-L-Prolyl-floxuridine <-> L-Proline + 5-Fluorodeoxyuridine (SABIO-RK)

Sus scrofa: carboxylesterase (EC 3.1.1.1), Q29550. Source: Nucleoside ester prodrug substrate specificity of liver carboxylesterase (PMID 16223870).
  - H2O + 3'-L-Prolyl-floxuridine => 5-Fluorodeoxyuridine + L-Proline; tissue liver; pH 7.4, 37 °C; Vmax 7.55e-05 ± 2.5e-06 mol s^-1 g^-1, Km(3'-L-Prolyl-floxuridine) 0.00485 ± 0.00034 M, kcat 1.555 ± 0.05 s^-1, kcat/Km(3'-L-Prolyl-floxuridine) 320 M^-1 s^-1, concentration(3'-L-Prolyl-floxuridine) 7.8e-05 to 0.005 M, concentration(unknown compound) 0.044 mg/ml